# DGKE (Diacylglycerol kinase epsilon, P52429), Homo sapiens

Lipid metabolism enzyme curated in SwissLipids (SLP:000000546). Curated reactions: 7.

1. ATP + 1-octadecanoyl-2-(9Z,12Z-octadecadienoyl)-sn-glycerol => 1-octadecanoyl-2-(9Z,12Z-octadecadienoyl)-sn-glycero-3-phosphate + ADP + H+ (RHEA:40340)
2. ATP + 1-octadecanoyl-2-(5Z,8Z,11Z,14Z-eicosatetraenoyl)-sn-glycerol => H+ + ADP + 1-octadecanoyl-2-(5Z,8Z,11Z,14Z-eicosatetraenoyl)-sn-glycero-3-phosphate (RHEA:40324)
3. 1-eicosanoyl-2-(5Z,8Z,11Z,14Z-eicosatetraenoyl)-sn-glycerol + ATP => ADP + 1-eicosanoyl-2-(5Z,8Z,11Z,14Z-eicosatetraenoyl)-sn-glycero-3-phosphate + H+ (RHEA:40332)
4. 1-hexadecanoyl-2-(5Z,8Z,11Z,14Z-eicosatetraenoyl)-sn-glycerol + ATP => ADP + H+ + 1-hexadecanoyl-2-(5Z,8Z,11Z,14Z-eicosatetraenoyl)-sn-glycero-3-phosphate (RHEA:40336)
5. 1,2-di-(5Z,8Z,11Z,14Z-eicosatetraenoyl)-sn-glycerol + ATP => H+ + ADP + 1,2-di-(5Z,8Z,11Z,14Z-eicosatetraenoyl)-sn-glycero-3-phosphate (RHEA:40352)
6. ATP + 1,2-di-(9Z,12Z-octadecadienoyl)-sn-glycerol => ADP + 1,2-di-(9Z,12Z-octadecadienoyl)-sn-glycero-3-phosphate + H+ (RHEA:40356)
7. 1,2-di-(9Z-octadecenoyl)-sn-glycerol + ATP => 1,2-di-(9Z-octadecenoyl)-sn-glycero-3-phosphate + ADP + H+ (RHEA:40328)